L-B-P100 subcomplex
Homo sapiens, CORUM

L-B-P100 subcomplex is part of the Fanconi anemia core complex. According to a model, the L-B-P100 complex is normally present in the cytosol, and moves to the nucleus when it is associated with FANCA and FANCM.

Synonyms: Fanconi anemia subcomplex
Functions: nucleus; cytoplasm
Cell line: HeLa cells
Purification: coimmunoprecipitation; molecular sieving
Reference: PMID 17396147

Subunits (3):
- FANCB (FA complementation group B): Fanconi anemia group B protein
- FANCL (FA complementation group L): E3 ubiquitin-protein ligase FANCL
- FAAP100 (FA core complex associated protein 100): Fanconi anemia core complex-associated protein 100
